Transcriptional regulator ATRX (gene ATRX, UniProt P46100, HMDBP07464, locus Xq21.1); also called ATP-dependent helicase ATRX, X-linked helicase II, X-linked nuclear protein, XNP, Znf-HX

Organism: Homo sapiens
EC: 3.6.4.-
Location: Nucleus
General function: Involved in nucleic acid binding
Specific function: Could be a global transcriptional regulator. Modifies gene expression by affecting chromatin. May be involved in brain development and facial morphogenesis.
Domains: Helicase_C; (PF00271), SNF2_N; (PF00176)

Associated metabolites:
Calcium; PS(16:0/16:0); PS(18:0/18:1(9Z)); PS(18:0/20:0); PS(18:0/20:4(8Z,11Z,14Z,17Z)); PS(18:0/22:5(7Z,10Z,13Z,16Z,19Z)); PS(18:0/22:6(4Z,7Z,10Z,13Z,16Z,19Z)); PS(14:0/14:0); PS(14:0/14:1(9Z)); PS(14:0/16:0); PS(14:0/16:1(9Z)); PS(14:0/18:0); PS(14:0/18:1(9Z)); PS(14:0/18:2(9Z,12Z)); PS(14:0/18:3(9Z,12Z,15Z)); PS(14:0/20:3(8Z,11Z,14Z)); PS(14:0/20:4(5Z,8Z,11Z,14Z)); PS(14:0/22:6(4Z,7Z,10Z,13Z,16Z,19Z)); PS(14:1(9Z)/14:0); PS(14:1(9Z)/14:1(9Z)); PS(14:1(9Z)/16:0); PS(14:1(9Z)/16:1(9Z)); PS(14:1(9Z)/18:0); PS(14:1(9Z)/18:1(9Z)); PS(14:1(9Z)/18:2(9Z,12Z)); PS(14:1(9Z)/18:3(9Z,12Z,15Z)); PS(14:1(9Z)/20:3(8Z,11Z,14Z)); PS(14:1(9Z)/20:4(5Z,8Z,11Z,14Z)); PS(14:1(9Z)/22:6(4Z,7Z,10Z,13Z,16Z,19Z)); PS(16:0/14:0); PS(16:0/14:1(9Z)); PS(16:0/16:1(9Z)); PS(16:0/18:0); PS(16:0/18:1(9Z)); PS(16:0/18:2(9Z,12Z)); PS(16:0/18:3(9Z,12Z,15Z)); PS(16:0/20:3(8Z,11Z,14Z)); PS(16:0/20:4(5Z,8Z,11Z,14Z)); PS(16:0/22:6(4Z,7Z,10Z,13Z,16Z,19Z)); PS(16:1(9Z)/14:0); PS(16:1(9Z)/14:1(9Z)); PS(16:1(9Z)/16:0); PS(16:1(9Z)/16:1(9Z)); PS(16:1(9Z)/18:0); PS(16:1(9Z)/18:1(9Z)); PS(16:1(9Z)/18:2(9Z,12Z)); PS(16:1(9Z)/18:3(9Z,12Z,15Z)); PS(16:1(9Z)/20:3(8Z,11Z,14Z)); PS(16:1(9Z)/20:4(5Z,8Z,11Z,14Z)); PS(16:1(9Z)/22:6(4Z,7Z,10Z,13Z,16Z,19Z)); PS(18:0/14:0); PS(18:0/14:1(9Z)); PS(18:0/16:0); PS(18:0/16:1(9Z)); PS(18:0/18:0); PS(18:0/18:2(9Z,12Z)); PS(18:0/18:3(9Z,12Z,15Z)); PS(18:0/20:3(8Z,11Z,14Z)); PS(18:0/20:4(5Z,8Z,11Z,14Z)); PS(18:1(9Z)/14:0); PS(18:1(9Z)/14:1(9Z)); PS(18:1(9Z)/16:0); PS(18:1(9Z)/16:1(9Z)); PS(18:1(9Z)/18:0); PS(18:1(9Z)/18:1(9Z)); PS(18:1(9Z)/18:2(9Z,12Z)); PS(18:1(9Z)/18:3(9Z,12Z,15Z)); PS(18:1(9Z)/20:3(8Z,11Z,14Z)); PS(18:1(9Z)/20:4(5Z,8Z,11Z,14Z)); PS(18:1(9Z)/22:6(4Z,7Z,10Z,13Z,16Z,19Z)); PS(18:2(9Z,12Z)/14:0); PS(18:2(9Z,12Z)/14:1(9Z)); PS(18:2(9Z,12Z)/16:0); PS(18:2(9Z,12Z)/16:1(9Z)); PS(18:2(9Z,12Z)/18:0); PS(18:2(9Z,12Z)/18:1(9Z)); PS(18:2(9Z,12Z)/18:2(9Z,12Z)); PS(18:2(9Z,12Z)/18:3(9Z,12Z,15Z)); PS(18:2(9Z,12Z)/20:3(8Z,11Z,14Z)); PS(18:2(9Z,12Z)/20:4(5Z,8Z,11Z,14Z)); PS(18:2(9Z,12Z)/22:6(4Z,7Z,10Z,13Z,16Z,19Z)); PS(18:3(9Z,12Z,15Z)/14:0); PS(18:3(9Z,12Z,15Z)/14:1(9Z)); PS(18:3(9Z,12Z,15Z)/16:0); PS(18:3(9Z,12Z,15Z)/16:1(9Z)); PS(18:3(9Z,12Z,15Z)/18:0); PS(18:3(9Z,12Z,15Z)/18:1(9Z)); PS(18:3(9Z,12Z,15Z)/18:2(9Z,12Z)); PS(18:3(9Z,12Z,15Z)/18:3(9Z,12Z,15Z)); PS(18:3(9Z,12Z,15Z)/20:3(8Z,11Z,14Z)); PS(18:3(9Z,12Z,15Z)/20:4(5Z,8Z,11Z,14Z)); PS(18:3(9Z,12Z,15Z)/22:6(4Z,7Z,10Z,13Z,16Z,19Z)); PS(20:3(8Z,11Z,14Z)/14:0); PS(20:3(8Z,11Z,14Z)/14:1(9Z)); PS(20:3(8Z,11Z,14Z)/16:0); PS(20:3(8Z,11Z,14Z)/16:1(9Z)); PS(20:3(8Z,11Z,14Z)/18:0); PS(20:3(8Z,11Z,14Z)/18:1(9Z)); PS(20:3(8Z,11Z,14Z)/18:2(9Z,12Z)); PS(20:3(8Z,11Z,14Z)/18:3(9Z,12Z,15Z)); PS(20:3(8Z,11Z,14Z)/20:3(8Z,11Z,14Z)); PS(20:3(8Z,11Z,14Z)/20:4(5Z,8Z,11Z,14Z)); PS(20:3(8Z,11Z,14Z)/22:6(4Z,7Z,10Z,13Z,16Z,19Z)); PS(20:4(5Z,8Z,11Z,14Z)/14:0); PS(20:4(5Z,8Z,11Z,14Z)/14:1(9Z)); PS(20:4(5Z,8Z,11Z,14Z)/16:0); PS(20:4(5Z,8Z,11Z,14Z)/16:1(9Z)); PS(20:4(5Z,8Z,11Z,14Z)/18:0); PS(20:4(5Z,8Z,11Z,14Z)/18:1(9Z)); PS(20:4(5Z,8Z,11Z,14Z)/18:2(9Z,12Z)); PS(20:4(5Z,8Z,11Z,14Z)/18:3(9Z,12Z,15Z)); PS(20:4(5Z,8Z,11Z,14Z)/20:3(8Z,11Z,14Z)); PS(20:4(5Z,8Z,11Z,14Z)/20:4(5Z,8Z,11Z,14Z)); PS(20:4(5Z,8Z,11Z,14Z)/22:6(4Z,7Z,10Z,13Z,16Z,19Z)); PS(22:6(4Z,7Z,10Z,13Z,16Z,19Z)/14:0); PS(22:6(4Z,7Z,10Z,13Z,16Z,19Z)/14:1(9Z)); PS(22:6(4Z,7Z,10Z,13Z,16Z,19Z)/16:0); PS(22:6(4Z,7Z,10Z,13Z,16Z,19Z)/16:1(9Z)); PS(22:6(4Z,7Z,10Z,13Z,16Z,19Z)/18:0); PS(22:6(4Z,7Z,10Z,13Z,16Z,19Z)/18:1(9Z)); PS(22:6(4Z,7Z,10Z,13Z,16Z,19Z)/18:2(9Z,12Z)); PS(22:6(4Z,7Z,10Z,13Z,16Z,19Z)/18:3(9Z,12Z,15Z)); PS(22:6(4Z,7Z,10Z,13Z,16Z,19Z)/20:3(8Z,11Z,14Z)); PS(22:6(4Z,7Z,10Z,13Z,16Z,19Z)/20:4(5Z,8Z,11Z,14Z)); PS(22:6(4Z,7Z,10Z,13Z,16Z,19Z)/22:6(4Z,7Z,10Z,13Z,16Z,19Z)); Adenosine triphosphate; Water; ADP; Phosphate

Gene Ontology:
Biological process: forebrain development; DNA recombination; DNA methylation; regulation of transcription, DNA-dependent; DNA repair
Cellular component: nuclear heterochromatin
Function: pyrophosphatase activity; hydrolase activity, acting on acid anhydrides; hydrolase activity, acting on acid anhydrides, in phosphorus-containing anhydrides; ion binding; nucleoside-triphosphatase activity; helicase activity; transition metal ion binding; cation binding; metal ion binding; binding; catalytic activity; hydrolase activity; zinc ion binding; nucleoside binding; purine nucleoside binding; adenyl nucleotide binding; dna binding; nucleic acid binding; protein binding; atp binding; adenyl ribonucleotide binding
Molecular function: ATP binding; zinc ion binding; metal ion binding; chromatin binding; DNA binding; DNA helicase activity

References:
PMID 19608861, PMID 18669648, PMID 19690332, PMID 15302935, PMID 17081983, PMID 17924679, PMID 19413330, PMID 17525332, PMID 15772651, PMID 17287340, PMID 12777533, PMID 8968741, PMID 9244431, PMID 7874112, PMID 8162050, PMID 7697714, PMID 9499421, PMID 10570185, PMID 10751095, PMID 12858175, PMID 15882967, PMID 17609377, PMID 9043863, PMID 8630485, PMID 9326931, PMID 10660327, PMID 10417298, PMID 10398237, PMID 10204841, PMID 10995512, PMID 11050622, PMID 12116232, PMID 16222662, PMID 15565397, PMID 16955409